Causal activity model. Organism: Mus musculus.

1. activity of Ndp [mutant phenotype: PMID 29654250]
   is causally upstream of or within retina layer formation [mutant phenotype: PMID 29654250]

2. activity of Ndp [mutant phenotype: PMID 29654250]
   is causally upstream of or within retina vasculature development in camera-type eye [mutant phenotype: PMID 29654250]

3. activity of Ndp [mutant phenotype: PMID 29654250]
   is causally upstream of or within microglia differentiation [mutant phenotype: PMID 29654250]

4. activity of Ndp [mutant phenotype: PMID 29654250]
   is causally upstream of or within establishment of blood-retinal barrier [mutant phenotype: PMID 29654250]

5. activity of Ndp [mutant phenotype: PMID 29654250]
   is causally upstream of or within inflammatory response [mutant phenotype: PMID 29654250]

6. activity of Ndp [mutant phenotype: PMID 29654250]
   is causally upstream of or within microglial cell proliferation [mutant phenotype: PMID 29654250]

Gene products: Ndp

Model: Ndp mouse PMID:29654250